A drug

## Properties
Formula: C2H6OS
Exact mass: 78.0139
Mol weight: 78.14

## Efficacy
Anti-inflammatory (topical)

## Diseases
Interstitial cystitis

The drug described above: Dimethyl sulfoxide (JAN/USP/INN)
KEGG drug D01043
Also called: Rimso-50 (TN); Zymso (TN)

## Classification
Anatomical Therapeutic Chemical (ATC) classification > G GENITO URINARY SYSTEM AND SEX HORMONES > G04 UROLOGICALS > G04B UROLOGICALS > G04BX Other urologicals > G04BX13 Dimethyl sulfoxide
Anatomical Therapeutic Chemical (ATC) classification > M MUSCULO-SKELETAL SYSTEM > M02 TOPICAL PRODUCTS FOR JOINT AND MUSCULAR PAIN > M02A TOPICAL PRODUCTS FOR JOINT AND MUSCULAR PAIN > M02AX Other topical products for joint and muscular pain > M02AX03 Dimethyl sulfoxide
Therapeutic category of drugs in Japan > 2  Agents affecting individual organs > 25  Urogenital and anal organ agents > 259  Miscellaneous > 2590  Miscellaneous
New drug approvals in Japan [br08318.html] > Drugs with new active ingredients

## Comment
Same as: C11143
Therapeutic category: 2590
ATC code: G04BX13 M02AX03
Product: D01043<JP/US>

## Cross-references
CAS: 67-68-5
PubChem: 7848106
ChEBI: 28262
PDB-CCD: DMS[PDBj]
LigandBox: D01043
J-GLOBAL: J1.933J
